4-O-(ADP-D-ribosyl)-L-aspartyl-[protein] (cpd42559) in ModelSEED biochemistry

Formed in:
- NAD + L-aspartyl-[protein] <=> Nicotinamide + 4-O-(ADP-D-ribosyl)-L-aspartyl-[protein] (rxn53698)
Consumed in:
- H2O + 4-O-(ADP-D-ribosyl)-L-aspartyl-[protein] <=> H+ + ADPribose + L-aspartyl-[protein] (rxn53699)